Level of organisation: Molecular
Cell type: dendritic cell
Organ: duodenum
Component: process antigen presentation trait (VT:0001835), object Human leukocyte antigen complex (FMA:84795), action occurrence
Downstream events: Gluten reactive adaptive T-cells with antigen presenting cells, co-localization
Taxa (evidence): human
Life stages: All life stages
Sex: Unspecific

Name: Human leukocyte antigen DQ2/8-gluten complexes, formation
Key event 2252, AOP-Wiki

Part of:
- Gluten-driven immune activation leading to celiac disease in genetically predisposed individuals (AOP 524, as molecular initiating event)

How it works:
Celiac disease is an intestinal disorder triggered by gluten ingestion. It exclusively occurs in individuals who are positive for HLA-DQ2, HLA-DQ8, or both (Sollid, 1989; Dieterich, 1997). In patients with celiac disease, CD4+ T cells specifically recognize complexes formed between HLA-DQ2/8 molecules and modified gluten peptides (Molberg, 1997; Meresse, 2004; Sollid, 2012). The formation of these HLA-DQ2/8-gluten complexes is a prerequisite for T-cell activation (Molberg, 1998; Arentz-Hansen, 2000; Vader, 2002).
Upon gluten ingestion, proteolytic fragments are generated through enzymatic cleavage in the upper gastrointestinal tract. These fragments are subsequently modified by tissue transglutaminase (TG2), which converts specific glutamine residues into glutamic acid (Dieterich, 1997; Molberg, 1998). This modification introduces negatively charged residues, which are crucial for high-affinity binding of the modified peptides to HLA-DQ2 or HLA-DQ8, as these molecules preferentially bind peptides with such negatively charged residues (Vader, 2003; Sollid, 2012). This process underlies the immune response observed in celiac disease.

How it is measured or detected:
-
Peptide binding assays: To measure the direct binding of gluten peptides to HLA-DQ molecules (Sollid, 1989; Arentz-Hansen, 2000; Sollid, 2012).
-
Mass spectrometry: To analyze deamidated gluten peptides and their interaction with HLA-DQ (Van de Wal, 1998b; Vader, 2002; Fallang, 2009).
-
HLA-binding assays: To assess the stability and affinity of peptide-HLA complexes (Molberg, 1998; Vader, 2002; Sollid, 2012).
-
T cell proliferation assays: To measure T cell response to gluten peptides (Lundin, 1993; Meresse, 2004; Tollefsen, 2006).
-
Tetramer staining: To detect gluten-specific T cells bound to HLA-DQ (Qiao, 2011; Broughton, 2012).
-
Flow cytometry: To analyze cell surface markers for gluten peptide presentation (Meresse, 2004; Di Niro, 2012; Steinsbo, 2014).
-
Immunohistochemistry & Immunofluorescence: To visualize tTG-gluten complexes (Dieterich, 1997; Di Niro, 2012).
-
ELISA: To detect IgA anti-tTG antibodies as a marker for gluten interaction (Dieterich, 1998; Di Niro, 2012).
-
Surface plasmon resonance (SPR): To measure TCR affinity for HLA-DQ-gluten complexes (Vader, 2002b; Broughton, 2012; Petersen, 2014).
-
HPLC: To purify gluten peptides for further analysis (Van de Wal, 1998b; Van de Wal, 1999; Vader, 2002).
-
Serological typing & ASO probes: To identify HLA-DQ alleles in patients (Sollid, 1989; Vader, 2003).

Taxonomic applicability:
Human individuals with celiac disease, particularly those expressing HLA-DQ2 (including HLA-DQ2.5 and HLA-DQ2.2) or HLA-DQ8 (Sollid, 1989; Lundin, 1993; Dieterich, 1997; Molberg, 1997; Dieterich, 1998; Molberg, 1998; Nilsen, 1998; Van de Wal, 1998; Van de Wal, 1998b; Van de Wal, 1999; Arentz-Hansen, 2000; Vader, 2002; Vader, 2002b; Vader, 2003; Vader, 2003b; Meresse, 2004; Meresse, 2006; Tollefsen, 2006; Fallang, 2009; Qiao, 2011; Broughton, 2012; Di Niro, 2012; Sollid, 2012; Petersen, 2014; Qiao, 2014; Steinsbo, 2014). Patients with a genetic predisposition to celiac disease, especially those with specific haplotypes like DR3/DQw2, are most affected (Sollid, 1989; Nilsen, 1998; Van de Wal, 1998; Sollid, 2012).

References:
-
Arentz-Hansen H, Körner R, Molberg Ø, Quarsten H, Vader W, Kooy YMC, Lundin KEA, Koning F, Roepstorff P, Sollid LM, McAdam S. (2000). The intestinal T cell response to α-gliadin in adult celiac disease is focused on a single deamidated glutamine targeted by tissue transglutaminase. J Exp Med. 191:603-612.
-
Broughton SE, Petersen J, Theodossis A, Scally SW, Loh KL, Thompson A, van Bergen J, Kooy-Winkelaar Y, Henderson KN, Beddoe T, Tye-Din JA, Mannering SI, Purcell AW, McCluskey J, Anderson RP, Koning F, Reid HH, Rossjohn J. (2012). Biased T cell receptor usage directed against human leukocyte antigen DQ8-restricted gliadin peptides is associated with celiac disease. Immunity. 37:611-621.
-
Di Niro R, Mesin L, Zheng NY, Stamnaes J, Morrissey M, Lee JH, Huang M, Iversen R, du Pré MF, Qiao SW, Lundin KE, Wilson PC, Sollid LM. (2012). High abundance of plasma cells secreting transglutaminase 2-specific IgA autoantibodies with limited somatic hypermutation in celiac disease intestinal lesions. Nat Med. 18:441-445.
-
Dieterich W, Ehnis T, Bauer M, Donner P, Volta U, Riecken EO, Schuppan D. (1997). Identification of tissue transglutaminase as the autoantigen of celiac disease. Nat Med. 3:797-801.
-
Dieterich W, Laag E, Schöpper H, Volta U, Ferguson A, Gillett H, Riecken EO, Schuppan D. (1998). Autoantibodies to tissue transglutaminase as predictors of celiac disease. Gastroenterology. 115:1317-1321.
-
Fallang LE, Bergseng E, Hotta K, Berg-Larsen A, Kim CY, Sollid LM. (2009). Differences in the risk of celiac disease associated with HLA-DQ2.5 or HLA-DQ2.2 are related to sustained gluten antigen presentation. Nat Immunol. 10:1096-1101.
-
Lundin KE, Scott H, Hansen T, Paulsen G, Halstensen TS, Fausa O, Thorsby E, Sollid LM. (1993). Gliadin-specific, HLA-DQ(alpha 10501,beta 10201) restricted T cells isolated from the small intestinal mucosa of celiac disease patients. J Exp Med. 178:187-196.
-
Meresse B, Chen Z, Ciszewski C, Tretiakova M, Bhagat G, Krausz TN, Raulet DH, Lanier LL, Groh V, Spies T, Ebert EC, Green PH, Jabri B. (2004). Coordinated induction by IL15 of a TCR-independent NKG2D signaling pathway converts CTL into lymphokine-activated killer cells in celiac disease. Immunity. 21:357-366.
-
Meresse B, Curran SA, Ciszewski C, Orbelyan G, Setty M, Bhagat G, Lee L, Tretiakova M, Semrad C, Kistner E, Winchester RJ, Braud V, Lanier LL, Geraghty DE, Green PH, Guandalini S, Jabri B. (2006). Reprogramming of CTLs into natural killer-like cells in celiac disease. J Exp Med. 203:1343-1355.
-
Molberg Ø, Kett K, Scott H, Thorsby E, Sollid LM, Lundin KE. (1997). Gliadin specific, HLA DQ2-restricted T cells are commonly found in small intestinal biopsies from coeliac disease patients, but not from controls. Scand J Immunol. 46:103-109.
-
Molberg Ø, McAdam SN, Körner R, Quarsten H, Kristiansen C, Madsen L, Fugger L, Scott H, Noren O, Roepstorff P, Lundin KE, Sjöström H, Sollid LM. (1998). Tissue transglutaminase selectively modifies gliadin peptides that are recognized by gut-derived T cells in celiac disease. Nat Med. 4:713-717.
-
Nilsen EM, Jahnsen FL, Lundin KE, Johansen FE, Fausa O, Sollid LM, Jahnsen J, Scott H, Brandtzaeg P. (1998). Gluten induces an intestinal cytokine response strongly dominated by interferon gamma in patients with celiac disease. Gastroenterology. 115:551-563.
-
Petersen J, Montserrat V, Mujico JR, Loh KL, Beringer DX, van Liempt M, Thompson A, Mearin ML, Schweizer J, Kooy-Winkelaar Y, van Bergen J, Drijfhout JW, Kan WT, La Gruta NL, Anderson RP, Reid HH, Koning F, Rossjohn J. (2014). T-cell receptor recognition of HLA-DQ2-gliadin complexes associated with celiac disease. Nat Struct Mol Biol. 21:480-488.
-
Qiao SW, Christophersen A, Lundin KE, Sollid LM. (2014). Biased usage and preferred pairing of alpha- and beta-chains of TCRs specific for an immunodominant gluten epitope in coeliac disease. Int Immunol. 26:13-19.
-
Qiao SW, Raki M, Gunnarsen KS, Loset GA, Lundin KE, Sandlie I, Sollid LM. (2011). Posttranslational modification of gluten shapes TCR usage in celiac disease. J Immunol. 187:3064-3071.
-
Sollid LM, Markussen G, Ek J, Gjerde H, Vartdal F, Thorsby E. (1989). Evidence for a primary association of celiac disease to a particular HLA-DQ alpha/beta heterodimer. J Exp Med. 169:345-350.
-
Sollid LM, Qiao SW, Anderson RP, Gianfrani C, Koning F. (2012). Nomenclature and listing of celiac disease relevant gluten T-cell epitopes restricted by HLA-DQ molecules. Immunogenetics. 64:455-460.
-
Steinsbø Ø, Henry Dunand CJ, Huang M, Mesin L, Salgado-Ferrer M, Lundin KE, Jahnsen J, Wilson PC, Sollid LM. (2014). Restricted VH/VL usage and limited mutations in gluten-specific IgA of coeliac disease lesion plasma cells. Nat Commun. 5:4041.
-
Tollefsen S, Arentz-Hansen H, Fleckenstein B, Molberg Ø, Raki M, Kwok WW, Jung G, Lundin KE, Sollid LM. (2006). HLA-DQ2 and -DQ8 signatures of gluten T cell epitopes in celiac disease. J Clin Invest. 116:2226-2236.
-
Vader W, de Ru A, van der Wal Y, Kooy Y, Benckhuijsen W, Mearin L, Drijfhout JW, van Veelen P, Koning F. (2002). Specificity of tissue transglutaminase explains cereal toxicity in celiac disease. J Exp Med. 195:643-649.
-
Vader W, Stepniak D, Bunnik EM, Kooy Y, de Haan W, Drijfhout JW, van Veelen PA, Koning F. (2003). Characterization of cereal toxicity for celiac disease patients based on protein homology in grains. Gastroenterology. 125:1105-1113.
-
Vader W, Stepniak D, Kooy Y, Mearin ML, Thompson A, Spaenij L, Koning F. (2003). The HLA-DQ2 gene dose effect in celiac disease is directly related to the magnitude and breadth of gluten-specific T-cell responses. Proc Natl Acad Sci U S A. 100:12390-12395.
-
Vader W, Kooy Y, van Veelen P, de Ru A, Harris D, Benckhuijsen W, Pena S, Mearin L, Drijfhout JW, Koning F. (2002). The gluten response in children with recent onset celiac disease. A highly diverse response towards multiple gliadin and glutenin-derived peptides. Gastroenterology. 122:1729-1737.
-
van de Wal Y, Kooy Y, van Veelen P, Pena S, Mearin L, Papadopoulos G, Koning F. (1998). Selective deamidation by tissue transglutaminase strongly enhances gliadin-specific T cell reactivity. J Immunol 161:1585-1588.
-
van de Wal Y, Kooy Y, van Veelen P, Pena S, Mearin L, Papadopoulos G, Koning F. (1998). Small intestinal T cells of celiac disease patients recognize a natural pepsin fragment of gliadin. Proc Natl Acad Sci U S A. 95:10050-10054.
-
van de Wal, Y., Kooy, Y.M.C., Veelen, van P., August, S.A., Drijfhout, J.W. and Koning, F. (1999). Glutenin is involved in the gluten-driven mucosal T cell response. Eur. J. Immunol. 29, 3133-3139.